BioModels BIOMD0000000883: Giani2019 - Computational modeling to predict MAP3K8 effects as mediator of resistance to vemurafenib in thyroid cancer stem cells

Organism: Homo sapiens
Publication: PMID 30481266
Annotated as: NCIT:C15632, GO:0035690, GO:0007173

Computational modeling to predict MAP3K8 effects as mediator of resistance to vemurafenib in thyroid cancer stem cells

Compartments: Sphere (thyroid cancer cell) (size 1e-12) BTO:0001601

Species
- pEGFR: symbol species_0; initial 0; UniProt P00533 EGFR. pEGFR= boundEGFR
- free_EGFR: symbol species_1; initial 10; UniProt P00533 EGFR
- Sos_Active: symbol species_2; initial 0; NCIT:C45329; UniProt Q07889 SOS1
- Sos_Inactive: symbol species_3; initial 10; UniProt Q07889 SOS1
- Ras_Active: symbol species_4; initial 0; UniProt P01112 HRAS; NCIT:C45329
- Ras_Inactive: symbol species_5; initial 10; UniProt P01112 HRAS
- Raf1_Active: symbol species_6; initial 0; UniProt P04049 RAF1; NCIT:C45329
- Raf1_Inactive: symbol species_7; initial 10; UniProt P04049 RAF1
- Mek_Active: symbol species_8; initial 0; UniProt Q02750 MAP2K1; NCIT:C45329
- Mek_Inactive: symbol species_9; initial 10; UniProt Q02750 MAP2K1
- pERK: symbol species_10; initial 0; UniProt P28482 MAPK1
- ERK: symbol species_11; initial 10; UniProt P28482 MAPK1
- PI3K_Active: symbol species_14; initial 0; UniProt P27986 PIK3R1; NCIT:C45329
- PI3K_Inactive: symbol species_15; initial 10; UniProt P27986 PIK3R1
- pAKT: symbol species_16; initial 0; UniProt P31749 AKT1
- AKT: symbol species_17; initial 10; UniProt P31749 AKT1
- EGF: symbol species_25; initial 10000; fixed; UniProt P01133 EGF
- pro_EGFR: symbol species_30; initial 5; fixed; UniProt P00533 EGFR
- PIP3: symbol PIP3Active; initial 0; CHEBI:16618
- PIP2: symbol PIP3Inactive; initial 10; CHEBI:18348
- PTEN_Active: symbol PTENActive; initial 10; fixed; UniProt P60484 PTEN; NCIT:C45329
- PDK1_Inactive: symbol PDK1Inactive; initial 10; UniProt O15530 PDPK1
- PDK1_Active: symbol PDK1Active; initial 0; UniProt O15530 PDPK1; NCIT:C45329
- HSP90-Cdc37_Active: symbol HSP90_Cdc37Active; initial 10; fixed; UniProt P07900 HSP90AA1; UniProt Q16543 CDC37; NCIT:C45329
- PHLPP_Active: symbol PHLPPActive; initial 10; fixed; UniProt O60346 PHLPP1; NCIT:C45329
- mTORC2_Active: symbol mTORC2Active; initial 0; NCIT:C45329; UniProt Q6R327 RICTOR; UniProt P42345 MTOR
- TCL1_Active: symbol TCL1Active; initial 10; fixed; UniProt P56279 TCL1A; NCIT:C45329
- CTMP_Active: symbol CTMPActive; initial 10; fixed; UniProt Q5T1C6 THEM4
- mTORC1_Active: symbol mTORC1Active; initial 0; NCIT:C45329; UniProt Q8N122 RPTOR; UniProt P42345 MTOR
- mTORC1_Inactive: symbol mTORC1Inactive; initial 10; UniProt Q8N122 RPTOR; UniProt P42345 MTOR
- bRaf_Mutated: symbol bRafMutated; initial 100; UniProt P15056 BRAF; NCIT:C45576. We simulated the 8505C cell lines having the bRaf mutation in this way: 1) We introduced the new species bRafMutated; with the same initaila concentration of bRafInactive (100) 2) We deleted the bRaf activation by Rap1 as the new species bRafMutated is not affected by this signalling (the same applies for Ras) 3) We inhibited the deactivation of Braf by Raf1PPtase (as Raf1PPtase does not anymore influence Braf) 4) bRafMutated accomplish the Mek activation subsituting the not mutated species bRaf In cells where AKT signaling is aberrantly activated (by PTEN loss, PI3K activation, or RTK amplifi
- PLX4032: initial 1000; CHEBI:63637. Vemurafenib (iBRAF) Treatment with the RAF inhibitors have opposing effects on AKT phosphorylation depending on the mutational status of two important oncogenes, KRAS and BRAF. If these two genes are in wildtype configuration, RAF inhibitors reduce AKT phosphorylation. In contrast, if BRAF or KRAS are mutant, RAF inhibitors will leave AKT phosphorylation unaffected or lead to an increase of AKT phosphorylation. (doi: 10.18632/oncotarget.6959) 1uM = 1000nmol/l
- Grb2_Active: symbol Grb2Active; initial 0; UniProt P62993 GRB2; NCIT:C45329
- Grb2_Inactive: symbol Grb2Inactive; initial 10; UniProt P62993 GRB2
- FGF: initial 10000; fixed; UniProt P05230 FGF1
- free_FGFR: symbol freeFGFR; initial 10; UniProt P11362 FGFR1
- pFGFR: initial 0; UniProt P11362 FGFR1
- pro_FGFR: symbol proFGFR; initial 5; fixed; UniProt P11362 FGFR1
- TNF: initial 10000; fixed; UniProt Q5STB3
- free_TNFR1: symbol freeTNFR1; initial 10; UniProt P19438 TNFRSF1A
- pTNFR1: initial 0; UniProt P19438 TNFRSF1A
- free_TNFR2: symbol freeTNFR2; initial 10; UniProt P20333 TNFRSF1B
- pTNFR2: initial 0; UniProt P20333 TNFRSF1B
- TRADD:TRAF2:TRAF5:RIP1_Active: symbol TRADD_TRAF2_TRAF5_RIP1_Active; initial 0; UniProt O00463 TRAF5; UniProt Q13546 RIPK1; UniProt Q12933 TRAF2; UniProt Q15628 TRADD; NCIT:C45329
- TRADD:TRAF2:TRAF5:RIP1_Inactive: symbol TRADD_TRAF2_TRAF5_RIP1_Inactive; initial 10; UniProt Q12933 TRAF2; UniProt O00463 TRAF5; UniProt Q13546 RIPK1; UniProt Q15628 TRADD
- TRAF1:TRAF2:TRAF3_Active: symbol TRAF1_TRAF2_TRAF3_Active; initial 0; UniProt Q12933 TRAF2; UniProt Q13114 TRAF3; UniProt Q13077 TRAF1; NCIT:C45329
- TRAF1:TRAF2:TRAF3_Inactive: symbol TRAF1_TRAF2_TRAF3_Inactive; initial 10; UniProt Q13114 TRAF3; UniProt Q13077 TRAF1; UniProt Q12933 TRAF2
- NIK_Active: symbol NIKActive; initial 0; UniProt Q99558 MAP3K14; NCIT:C45329
- NIK_Inactive: symbol NIKInactive; initial 10; UniProt Q99558 MAP3K14
- IKKbeta:IKKalfa:IKKgamma_Active: symbol IKKbeta_IKKalfa_IKKgamma_Active; initial 0; UniProt O14920 IKBKB; UniProt Q9Y6K9 IKBKG; UniProt O15111 CHUK; NCIT:C45329
- IKKbeta:IKKalfa:IKKgamma_Inactive: symbol IKKbeta_IKKalfa_IKKgamma_Inactive; initial 10; UniProt O15111 CHUK; UniProt O14920 IKBKB; UniProt Q9Y6K9 IKBKG
- TAB1:TAB2:TAB3:TAK1_Active: symbol TAB1_TAB2_TAB3_TAK1_Active; initial 0; UniProt Q8N5C8 TAB3; UniProt Q9NYJ8 TAB2; UniProt O43318 MAP3K7; UniProt Q15750 TAB1; NCIT:C45329
- TAB1:TAB2:TAB3:TAK1_Inactive: symbol TAB1_TAB2_TAB3_TAK1_Inactive; initial 10; UniProt Q9NYJ8 TAB2; UniProt Q15750 TAB1; UniProt O43318 MAP3K7; UniProt Q8N5C8 TAB3
- MAP3K8:NF-kB_Active: symbol Tpl2_NF_kB_Active; initial 0; UniProt P41279 MAP3K8; UniProt P19838 NFKB1; NCIT:C45329
- MAP3K8:NF-kB_Inactive: symbol Tpl2_NF_kB_Inactive; initial 1; UniProt P19838 NFKB1; UniProt P41279 MAP3K8
- pro_TNFR1: symbol proTNFR1; initial 5; fixed; UniProt P19438 TNFRSF1A
- pro_TNFR2: symbol proTNFR2; initial 5; fixed; UniProt P20333 TNFRSF1B
- bRaf_Mutated_Inactive: symbol bRafMutatedInactive; initial 0; UniProt P15056 BRAF; NCIT:C45576
- TRADD:TRAF2:TRAF5:RIP1_bRafINH_Active: symbol TRADD_TRAF2_TRAF5_RIP1_bRafINH_Active; initial 0; UniProt Q13546 RIPK1; UniProt Q12933 TRAF2; UniProt O00463 TRAF5; UniProt Q15628 TRADD; CHEBI:75047; NCIT:C45329
- TRADD:TRAF2:TRAF5:RIP1_bRafINH_Inactive: symbol TRADD_TRAF2_TRAF5_RIP1_bRafINH_Inactive; initial 1.5; UniProt Q12933 TRAF2; UniProt Q13546 RIPK1; UniProt O00463 TRAF5; CHEBI:75047; UniProt Q15628 TRADD
- TAB1:TAB2:TAB3:TAK1_bRafINH_Inactive: symbol TAB1_TAB2_TAB3_TAK1_bRafINH_Inactive; initial 1.5; UniProt O43318 MAP3K7; CHEBI:75047; UniProt Q8N6C8 LILRA3; UniProt Q15750 TAB1; UniProt Q9NYJ8 TAB2
- TAB1:TAB2:TAB3:TAK1_bRafINH_Active: symbol TAB1_TAB2_TAB3_TAK1_bRafINH_Active; initial 0; UniProt Q9NYJ8 TAB2; UniProt Q8N5C8 TAB3; UniProt O43318 MAP3K7; CHEBI:75047; UniProt Q15750 TAB1; NCIT:C45329
- NIK_bRafINH_Active: initial 0; CHEBI:75047; UniProt Q99558 MAP3K14; NCIT:C45329
- NIK_bRafINH_Inactive: initial 1.5; UniProt Q99558 MAP3K14; CHEBI:75047
- IKKbeta:IKKalfa:IKKgamma_bRafINH_Active: symbol IKKbeta_IKKalfa_IKKgamma_bRafINH_Active; initial 0; UniProt Q9Y6K9 IKBKG; UniProt O14920 IKBKB; UniProt O15111 CHUK; CHEBI:75047; NCIT:C45329
- IKKbeta:IKKalfa:IKKgamma_bRafINH_Inactive: symbol IKKbeta_IKKalfa_IKKgamma_bRafINH_Inactive; initial 1.5; UniProt O15111 CHUK; UniProt Q9Y6K9 IKBKG; CHEBI:75047; UniProt O14920 IKBKB
- MAP3K8:NF-kB_bRafINH_Active: symbol Tpl2_NF_kB_bRafINH_Active; initial 0; UniProt P19838 NFKB1; CHEBI:75047; UniProt P41279 MAP3K8; NCIT:C45329
- MAP3K8:NF-kB_bRafINH_Inactive: symbol Tpl2_NF_kB_bRafINH_Inactive; initial 1.5; UniProt P41279 MAP3K8; CHEBI:75047; UniProt P19838 NFKB1
- TRAF1:TRAF2:TRAF3_bRafINH_Active: symbol TRAF1_TRAF2_TRAF3_bRafINH_Active; initial 0; UniProt Q12933 TRAF2; UniProt Q13077 TRAF1; CHEBI:75047; UniProt Q13114 TRAF3; NCIT:C45329
- TRAF1:TRAF2:TRAF3_bRafINH_Inactive: symbol TRAF1_TRAF2_TRAF3_bRafINH_Inactive; initial 4.5; CHEBI:75047; UniProt Q13077 TRAF1; UniProt Q13114 TRAF3; UniProt Q12933 TRAF2
- MAP3K8:NF-kB_RasINH_Active: symbol Tpl2_NF_kB_RasINH_Active; initial 0; UniProt P19838 NFKB1; NCIT:C1902; UniProt P41279 MAP3K8; NCIT:C45329
- MAP3K8:NF-kB_RasINH_Inactive: symbol Tpl2_NF_kB_RasINH_Inactive; initial 2.25; UniProt P41279 MAP3K8; NCIT:C1902; UniProt P19838 NFKB1
- mTORC2_Inactive: symbol mTORC2Inactive; initial 10; UniProt Q6R327 RICTOR; UniProt P42345 MTOR
- MAP3K8_inhibitor: initial 10; CHEBI:79091
- MAP3K8:NF-kB_inhibited: symbol MAP3K8_NF_kB_inhibited; initial 0; UniProt P19838 NFKB1; UniProt P41279 MAP3K8

Reactions
1. Ras_Activation: Ras_Inactive => Ras_Active
   modifier: Sos_Active (raises the rate)
   rate = compartment_0 * HMM_Modified(Kcat, km, species_2, species_5)
   with Kcat = 0.1, km = 0.1
2. Raf1_Activation: Raf1_Inactive => Raf1_Active
   modifier: Ras_Active (raises the rate)
   rate = compartment_0 * HMM_Modified(Kcat, km, species_4, species_7)
   with Kcat = 0.12, km = 0.1
3. Mek_Activation_Raf1: Mek_Inactive => Mek_Active
   modifier: Raf1_Active (raises the rate)
   rate = compartment_0 * HMM_Modified(Kcat, km, species_6, species_9)
   with Kcat = 0.096, km = 0.1
4. Erk_Activation: ERK => pERK
   modifier: Mek_Active (raises the rate)
   rate = compartment_0 * HMM_Modified(Kcat, km, species_8, species_11)
   with Kcat = 0.1, km = 0.1
5. PI3K_Activation_pEGFR: PI3K_Inactive => PI3K_Active
   modifier: pEGFR (raises the rate)
   rate = compartment_0 * HMM_Modified(Kcat, km, species_0, species_15)
   with Kcat = 0.1, km = 0.1
6. PI3K_Activation_Ras: PI3K_Inactive => PI3K_Active
   modifier: Ras_Active (raises the rate)
   rate = compartment_0 * HMM_Modified(Kcat, km, species_4, species_15)
   with Kcat = 0.1, km = 0.1
7. PI3K_Deactivation: PI3K_Active => PI3K_Inactive
   rate = compartment_0 * k1 * species_14
   with k1 = 0.1
8. Akt_Activation_PI3K: AKT => pAKT
   modifier: PI3K_Active (raises the rate)
   rate = compartment_0 * HMM_Modified(Kcat, km, species_14, species_17)
   with Kcat = 0.1, km = 0.1
9. Raf1_Deactivation_Akt: Raf1_Active => Raf1_Inactive
   modifier: pAKT (raises the rate)
   rate = compartment_0 * HMM_Modified(Kcat, km, species_16, species_6)
   with Kcat = 0.1, km = 0.1
10. EGFR_Degradation: pEGFR => (nothing)
   rate = compartment_0 * k1 * species_0
   with k1 = 0.1
11. Mek_Activation_bRafMutated: Mek_Inactive => Mek_Active
   modifier: bRaf_Mutated (raises the rate)
   rate = compartment_0 * HMM_Modified(Kcat, km, bRafMutated, species_9)
   with Kcat = 0.1, km = 0.1
12. EGFR_Production: pro_EGFR => free_EGFR
   rate = compartment_0 * k1 * species_30
   with k1 = 0.1
13. PIP3_Activation_PIP3: PIP2 => PIP3
   modifier: PI3K_Active (raises the rate)
   rate = compartment_0 * HMM_Modified(Kcat, km, species_14, PIP3Inactive)
   with Kcat = 0.1, km = 0.1
14. PIP3_Feedback_Deactivation_PTEN: PIP3 => PIP2
   modifier: PTEN_Active (raises the rate)
   rate = compartment_0 * HMM_Modified(Kcat, km, PTENActive, PIP3Active)
   with Kcat = 0.1, km = 0.1
   NCIT:C82652
15. Akt_Activation_PIP3: AKT => pAKT
   modifier: PIP3 (raises the rate)
   rate = compartment_0 * HMM_Modified(Kcat, km, PIP3Active, species_17)
   with Kcat = 0.1, km = 0.1
16. PDK1_Activation: PDK1_Inactive => PDK1_Active
   modifier: PIP3 (raises the rate)
   rate = compartment_0 * HMM_Modified(Kcat, km, PIP3Active, PDK1Inactive)
   with Kcat = 0.1, km = 0.1
17. PDK1_Deactivation: PDK1_Active => PDK1_Inactive
   rate = compartment_0 * k1 * PDK1Active
   with k1 = 0.1
18. Akt_Activation_PDK1: AKT => pAKT
   modifier: PDK1_Active (raises the rate)
   rate = compartment_0 * HMM_Modified(Kcat, km, PDK1Active, species_17)
   with Kcat = 0.1, km = 0.1
19. Akt_Feedback_Activation_HSP90-Cdc37: AKT => pAKT
   modifier: HSP90-Cdc37_Active (raises the rate)
   rate = compartment_0 * HMM_Modified(Kcat, km, HSP90_Cdc37Active, species_17)
   with Kcat = 0.1, km = 0.1
   NCIT:C82652
20. Akt_Feedback_Deactivation_PHLPP: pAKT => AKT
   modifier: PHLPP_Active (raises the rate)
   rate = compartment_0 * HMM_Modified(Kcat, km, PHLPPActive, species_16)
   with Kcat = 0.1, km = 0.1
   NCIT:C82652
21. Akt_Feedback_Activation_mTORC2: AKT => pAKT
   modifier: mTORC2_Active (raises the rate)
   rate = compartment_0 * HMM_Modified(Kcat, km, mTORC2Active, species_17)
   with Kcat = 0.1, km = 0.1
   NCIT:C82652
22. Akt_Feedback_Activation_TCL1: AKT => pAKT
   modifier: TCL1_Active (raises the rate)
   rate = compartment_0 * HMM_Modified(Kcat, km, TCL1Active, species_17)
   with Kcat = 0.1, km = 0.1
   NCIT:C82652
23. Akt_Feedback_Deactivation_CTMP: pAKT => AKT
   modifier: CTMP_Active (raises the rate)
   rate = compartment_0 * HMM_Modified(Kcat, km, CTMPActive, species_16)
   with Kcat = 0.1, km = 0.1
   NCIT:C82652
24. Erk_Feedback_Deactivation_Raf1: pERK => ERK
   modifier: Raf1_Active (raises the rate)
   rate = compartment_0 * HMM_Modified(Kcat, km, species_6, species_10)
   with Kcat = 0.1, km = 0.1
   http://link.springer.com/article/10.1007%2Fs10555-008-9119-x
25. Sos_Deactivation: Sos_Active => Sos_Inactive
   rate = compartment_0 * k1 * species_2
   with k1 = 0.1
   DOI:10.1186/1752-0509-3-100
26. mTORC1_Activation_Akt: mTORC1_Inactive => mTORC1_Active
   modifier: pAKT (raises the rate)
   rate = compartment_0 * HMM_Modified(Kcat, km, species_16, mTORC1Inactive)
   with Kcat = 0.1, km = 0.1
27. EGFR_Degradation_Free: free_EGFR => (nothing)
   rate = compartment_0 * k1 * species_1
   with k1 = 0.1
28. Sos_Activation_Grb2: Sos_Inactive => Sos_Active
   modifier: Grb2_Active (raises the rate)
   rate = compartment_0 * HMM_Modified(Kcat, km, Grb2Active, species_3)
   with Kcat = 0.1, km = 0.1
29. Grb2_Activation_pEGFR: Grb2_Inactive => Grb2_Active
   modifier: pEGFR (raises the rate)
   rate = compartment_0 * HMM_Modified(Kcat, km, species_0, Grb2Inactive)
   with Kcat = 0.1, km = 0.1
30. Grb2_Deactivation: Grb2_Active => Grb2_Inactive
   rate = compartment_0 * k1 * Grb2Active
   with k1 = 0.1
31. FGFR_Production: pro_FGFR => free_FGFR
   rate = compartment_0 * k1 * proFGFR
   with k1 = 0.1
32. FGFR_Degradation_Free: free_FGFR => (nothing)
   rate = compartment_0 * k1 * freeFGFR
   with k1 = 0.1
33. FGFR_Degradation: pFGFR => (nothing)
   rate = compartment_0 * k1 * pFGFR
   with k1 = 0.1
34. Grb2_Activation_pFGFR: Grb2_Inactive => Grb2_Active
   modifier: pFGFR (raises the rate)
   rate = compartment_0 * HMM_Modified(Kcat, km, pFGFR, Grb2Inactive)
   with Kcat = 0.1, km = 0.1
35. TRADD:TRAF2:TRAF5:RIP1_Activation_pTNFR1: TRADD:TRAF2:TRAF5:RIP1_Inactive => TRADD:TRAF2:TRAF5:RIP1_Active
   modifier: pTNFR1 (raises the rate)
   rate = compartment_0 * HMM_Modified(Kcat, km, pTNFR1, TRADD_TRAF2_TRAF5_RIP1_Inactive)
   with Kcat = 0.1, km = 0.1
36. TRAF1:TRAF2:TRAF3_Activation_pTNFR2: TRAF1:TRAF2:TRAF3_Inactive => TRAF1:TRAF2:TRAF3_Active
   modifier: pTNFR2 (raises the rate)
   rate = compartment_0 * HMM_Modified(Kcat, km, pTNFR2, TRAF1_TRAF2_TRAF3_Inactive)
   with Kcat = 0.1, km = 0.1
37. PI3K_Activation_TRAF1:TRAF2:TRAF3: PI3K_Inactive => PI3K_Active
   modifier: TRAF1:TRAF2:TRAF3_Active (raises the rate)
   rate = compartment_0 * HMM_Modified(Kcat, km, TRAF1_TRAF2_TRAF3_Active, species_15)
   with Kcat = 0.1, km = 0.1
38. NIK_Activation_TRADD:TRAF2:TRAF5:RIP1: NIK_Inactive => NIK_Active
   modifier: TRADD:TRAF2:TRAF5:RIP1_Active (raises the rate)
   rate = compartment_0 * HMM_Modified(Kcat, km, TRADD_TRAF2_TRAF5_RIP1_Active, NIKInactive)
   with Kcat = 0.1, km = 0.1
39. TAB1:TAB2:TAB3:TAK1_Activation_TRADD:TRAF2:TRAF5:RIP1: TAB1:TAB2:TAB3:TAK1_Inactive => TAB1:TAB2:TAB3:TAK1_Active
   modifier: TRADD:TRAF2:TRAF5:RIP1_Active (raises the rate)
   rate = compartment_0 * HMM_Modified(Kcat, km, TRADD_TRAF2_TRAF5_RIP1_Active, TAB1_TAB2_TAB3_TAK1_Inactive)
   with Kcat = 0.1, km = 0.1
40. IKKbeta:IKKalfa:IKKgamma_Activation_TRADD:TRAF2:TRAF5:RIP1: IKKbeta:IKKalfa:IKKgamma_Inactive => IKKbeta:IKKalfa:IKKgamma_Active
   modifier: TRADD:TRAF2:TRAF5:RIP1_Active (raises the rate)
   rate = compartment_0 * HMM_Modified(Kcat, km, TRADD_TRAF2_TRAF5_RIP1_Active, IKKbeta_IKKalfa_IKKgamma_Inactive)
   with Kcat = 0.1, km = 0.1
41. IKKbeta:IKKalfa:IKKgamma_Activation_NIK: IKKbeta:IKKalfa:IKKgamma_Inactive => IKKbeta:IKKalfa:IKKgamma_Active
   modifier: NIK_Active (raises the rate)
   rate = compartment_0 * HMM_Modified(Kcat, km, NIKActive, IKKbeta_IKKalfa_IKKgamma_Inactive)
   with Kcat = 0.1, km = 0.1
42. IKKbeta:IKKalfa:IKKgamma_Activation_TAB1:TAB2:TAB3:TAK1: IKKbeta:IKKalfa:IKKgamma_Inactive => IKKbeta:IKKalfa:IKKgamma_Active
   modifier: TAB1:TAB2:TAB3:TAK1_Active (raises the rate)
   rate = compartment_0 * HMM_Modified(Kcat, km, TAB1_TAB2_TAB3_TAK1_Active, IKKbeta_IKKalfa_IKKgamma_Inactive)
   with Kcat = 0.1, km = 0.1
43. MAP3K8:NF-kB_Activation_IKKbeta:IKKalfa: MAP3K8:NF-kB_Inactive => MAP3K8:NF-kB_Active
   modifier: IKKbeta:IKKalfa:IKKgamma_Active (raises the rate)
   rate = compartment_0 * HMM_Modified(Kcat, km, IKKbeta_IKKalfa_IKKgamma_Active, Tpl2_NF_kB_Inactive)
   with Kcat = 0.1, km = 0.1
44. Mek_Activation_MAP3K8:NF-kB: Mek_Inactive => Mek_Active
   modifier: MAP3K8:NF-kB_Active (raises the rate)
   rate = compartment_0 * HMM_Modified(Kcat, km, Tpl2_NF_kB_Active, species_9)
   with Kcat = 0.1, km = 0.1
45. TNFR1_Production: pro_TNFR1 => free_TNFR1
   rate = compartment_0 * k1 * proTNFR1
   with k1 = 0.1
46. TNFR2_Production: pro_TNFR2 => free_TNFR2
   rate = compartment_0 * k1 * proTNFR2
   with k1 = 0.1
47. TNFR1_Degradation_Free: free_TNFR1 => (nothing)
   rate = compartment_0 * k1 * freeTNFR1
   with k1 = 0.1
48. TNFR2_Degradation_Free: free_TNFR2 => (nothing)
   rate = compartment_0 * k1 * freeTNFR2
   with k1 = 0.1
49. TNFR1_Degradation: pTNFR1 => (nothing)
   rate = compartment_0 * k1 * pTNFR1
   with k1 = 0.1
50. TNFR2_Degradation: pTNFR2 => (nothing)
   rate = compartment_0 * k1 * pTNFR2
   with k1 = 0.1
51. IKKbeta:IKKalfa:IKKgamma_Deactivation: IKKbeta:IKKalfa:IKKgamma_Active => IKKbeta:IKKalfa:IKKgamma_Inactive
   rate = compartment_0 * k1 * IKKbeta_IKKalfa_IKKgamma_Active
   with k1 = 0.1
52. Mek_Deactivation: Mek_Active => Mek_Inactive
   rate = compartment_0 * k1 * species_8
   with k1 = 0.1
53. mTORC1_Deactivation: mTORC1_Active => mTORC1_Inactive
   rate = compartment_0 * k1 * mTORC1Active
   with k1 = 0.1
54. NIK_Deactivation: NIK_Active => NIK_Inactive
   rate = compartment_0 * k1 * NIKActive
   with k1 = 0.1
55. Ras_Deactivation: Ras_Active => Ras_Inactive
   rate = compartment_0 * k1 * species_4
   with k1 = 0.1
56. TAB1:TAB2:TAB3:TAK1_Deactivation: TAB1:TAB2:TAB3:TAK1_Active => TAB1:TAB2:TAB3:TAK1_Inactive
   rate = compartment_0 * k1 * TAB1_TAB2_TAB3_TAK1_Active
   with k1 = 0.1
57. MAP3K8:NF-kB_Deactivation: MAP3K8:NF-kB_Active => MAP3K8:NF-kB_Inactive
   rate = compartment_0 * k1 * Tpl2_NF_kB_Active
   with k1 = 0.1
58. TRADD:TRAF2:TRAF5:RIP1_Deactivation: TRADD:TRAF2:TRAF5:RIP1_Active => TRADD:TRAF2:TRAF5:RIP1_Inactive
   rate = compartment_0 * k1 * TRADD_TRAF2_TRAF5_RIP1_Active
   with k1 = 0.1
59. TRAF1:TRAF2:TRAF3_Deactivation: TRAF1:TRAF2:TRAF3_Active => TRAF1:TRAF2:TRAF3_Inactive
   rate = compartment_0 * k1 * TRAF1_TRAF2_TRAF3_Active
   with k1 = 0.1
60. TRADDComplex_Activation_bRafINH: TRADD:TRAF2:TRAF5:RIP1_bRafINH_Inactive => TRADD:TRAF2:TRAF5:RIP1_bRafINH_Active
   modifier: TRADD:TRAF2:TRAF5:RIP1_Inactive (raises the rate)
   rate = compartment_0 * HMM_Modified(Kcat, km, TRADD_TRAF2_TRAF5_RIP1_Inactive, TRADD_TRAF2_TRAF5_RIP1_bRafINH_Inactive)
   with Kcat = 0.1, km = 0.1
61. TABComplex_Activation_bRafINH: TAB1:TAB2:TAB3:TAK1_bRafINH_Inactive => TAB1:TAB2:TAB3:TAK1_bRafINH_Active
   modifier: TAB1:TAB2:TAB3:TAK1_Inactive (raises the rate)
   rate = compartment_0 * HMM_Modified(Kcat, km, TAB1_TAB2_TAB3_TAK1_Inactive, TAB1_TAB2_TAB3_TAK1_bRafINH_Inactive)
   with Kcat = 0.1, km = 0.1
62. NIK_Activation_bRafINH: NIK_bRafINH_Inactive => NIK_bRafINH_Active
   modifier: NIK_Inactive (raises the rate)
   rate = compartment_0 * HMM_Modified(Kcat, km, NIKInactive, NIK_bRafINH_Inactive)
   with Kcat = 0.1, km = 0.1
63. IKKComplex_Activation_bRafINH: IKKbeta:IKKalfa:IKKgamma_bRafINH_Inactive => IKKbeta:IKKalfa:IKKgamma_bRafINH_Active
   modifier: IKKbeta:IKKalfa:IKKgamma_Inactive (raises the rate)
   rate = compartment_0 * HMM_Modified(Kcat, km, IKKbeta_IKKalfa_IKKgamma_Inactive, IKKbeta_IKKalfa_IKKgamma_bRafINH_Inactive)
   with Kcat = 0.1, km = 0.1
64. MAP3K8Complex_Activation_bRafINH: MAP3K8:NF-kB_bRafINH_Inactive => MAP3K8:NF-kB_bRafINH_Active
   modifier: MAP3K8:NF-kB_Inactive (raises the rate)
   rate = compartment_0 * HMM_Modified(Kcat, km, Tpl2_NF_kB_Inactive, Tpl2_NF_kB_bRafINH_Inactive)
   with Kcat = 0.1, km = 0.1
65. TRAFComplex_Activation_bRafINH: TRAF1:TRAF2:TRAF3_bRafINH_Inactive => TRAF1:TRAF2:TRAF3_bRafINH_Active
   modifier: TRAF1:TRAF2:TRAF3_Inactive (raises the rate)
   rate = compartment_0 * HMM_Modified(Kcat, km, TRAF1_TRAF2_TRAF3_Inactive, TRAF1_TRAF2_TRAF3_bRafINH_Inactive)
   with Kcat = 0.1, km = 0.1
66. PLX4032_degradation: PLX4032 => (nothing)
   rate = compartment_0 * k1 * PLX4032
   with k1 = 3.3779e-06
   The k1 parameter was set in a way that it reflects the half life of PLX4032 drug i.e., 57hrs (205200s) C(t)=C0*e^(-ket) where ke is the half life constant. http://www.calculator.net/half-life-calculator.html
67. bRafMutated_Deactivation_PLX4032: bRaf_Mutated => bRaf_Mutated_Inactive
   modifier: PLX4032 (raises the rate)
   rate = compartment_0 * HMM_Modified(Kcat, km, PLX4032, bRafMutated)
   with Kcat = 0.1, km = 0.1
68. bRafMutated_Activation: bRaf_Mutated_Inactive => bRaf_Mutated
   rate = compartment_0 * k1 * bRafMutatedInactive
   with k1 = 0.1
69. MAP3K8Complex_Activation_RasINH: MAP3K8:NF-kB_RasINH_Inactive => MAP3K8:NF-kB_RasINH_Active
   modifier: MAP3K8:NF-kB_Inactive (raises the rate)
   rate = compartment_0 * HMM_Modified(Kcat, km, Tpl2_NF_kB_Inactive, Tpl2_NF_kB_RasINH_Inactive)
   with Kcat = 0.1, km = 0.1
70. mTORC2_Deactivation_bRafMutated: mTORC2_Active => mTORC2_Inactive
   modifier: bRaf_Mutated (raises the rate)
   rate = compartment_0 * HMM_Modified(Kcat, km, bRafMutated, mTORC2Active)
   with Kcat = 0.1, km = 0.1
71. mTORC2_Activation_PI3K: mTORC2_Inactive => mTORC2_Active
   modifier: PI3K_Active (raises the rate)
   rate = compartment_0 * HMM_Modified(Kcat, km, species_14, mTORC2Inactive)
   with Kcat = 0.1, km = 0.1
72. MAP3K8Complex_pERK_bRafINH: MAP3K8:NF-kB_bRafINH_Active => pERK
   modifier: bRaf_Mutated
   rate = compartment_0 * HMM_Modified_Inverted(bRafMutated, Kcat, Tpl2_NF_kB_bRafINH_Active, km)
   with Kcat = 0.1, km = 0.1
73. TRADDComplex_pERK_bRafINH: TRADD:TRAF2:TRAF5:RIP1_bRafINH_Active => pERK
   modifier: bRaf_Mutated
   rate = compartment_0 * HMM_Modified_Inverted(bRafMutated, Kcat, TRADD_TRAF2_TRAF5_RIP1_bRafINH_Active, km)
   with Kcat = 0.1, km = 0.1
74. IKKComplex_pERK_bRafINH: IKKbeta:IKKalfa:IKKgamma_bRafINH_Active => pERK
   modifier: bRaf_Mutated
   rate = compartment_0 * HMM_Modified_Inverted(bRafMutated, Kcat, IKKbeta_IKKalfa_IKKgamma_bRafINH_Active, km)
   with Kcat = 0.1, km = 0.1
75. NIK_pERK_bRafINH: NIK_bRafINH_Active => pERK
   modifier: bRaf_Mutated
   rate = compartment_0 * HMM_Modified_Inverted(bRafMutated, Kcat, NIK_bRafINH_Active, km)
   with Kcat = 0.1, km = 0.1
76. TABComplex_pERK_bRafINH: TAB1:TAB2:TAB3:TAK1_bRafINH_Active => pERK
   modifier: bRaf_Mutated
   rate = compartment_0 * HMM_Modified_Inverted(bRafMutated, Kcat, TAB1_TAB2_TAB3_TAK1_bRafINH_Active, km)
   with Kcat = 0.1, km = 0.1
77. EGF_Binding_Unbinding (forward): EGF + free_EGFR => pEGFR
   rate = compartment_0 * k1 * species_25 * species_1
   with k1 = 0.1
78. EGF_Binding_Unbinding (backward): pEGFR => EGF + free_EGFR
   rate = compartment_0 * k1 * species_0
   with k1 = 0.1
79. FGF_Binding_Unbinding (forward): FGF + free_FGFR => pFGFR
   rate = compartment_0 * k1 * FGF * freeFGFR
   with k1 = 0.1
80. FGF_Binding_Unbinding (backward): pFGFR => FGF + free_FGFR
   rate = compartment_0 * k1 * pFGFR
   with k1 = 0.1
81. TNF_Binding_Unbinding_TNFR1 (forward): TNF + free_TNFR1 => pTNFR1
   rate = compartment_0 * k1 * TNF * freeTNFR1
   with k1 = 0.1
82. TNF_Binding_Unbinding_TNFR1 (backward): pTNFR1 => TNF + free_TNFR1
   rate = compartment_0 * k1 * pTNFR1
   with k1 = 0.1
83. TNF_Binding_Unbinding_TNFR2 (forward): TNF + free_TNFR2 => pTNFR2
   rate = compartment_0 * k1 * TNF * freeTNFR2
   with k1 = 0.1
84. TNF_Binding_Unbinding_TNFR2 (backward): pTNFR2 => TNF + free_TNFR2
   rate = compartment_0 * k1 * pTNFR2
   with k1 = 0.1
85. MAP3K8:NF-kB_Deactivation_MAP3K8_inhibitor: MAP3K8:NF-kB_Inactive + MAP3K8_inhibitor => MAP3K8:NF-kB_inhibited
   rate = compartment_0 * k1 * Tpl2_NF_kB_Inactive * MAP3K8_inhibitor
   with k1 = 0.015

Functions
- HMM_Modified_Inverted(species_14, Kcat, species_17, km) = {Kcat * species_14 * species_17 / (km + species_17) if species_14 <= 1; otherwise 0}
- HMM_Modified(Kcat, km, species_14, species_17) = Kcat * species_14 * species_17 / (km + species_17)